Organism: Homo sapiens
Source: iPTMnet

Substrates (phosphorylation sites) (1):
- EIF3F (eukaryotic translation initiation factor 3 subunit F): S46 (SIGNOR); T119 (SIGNOR); PMID 12446680, 19245811

Enzyme: CDK11B (cyclin dependent kinase 11B)
